Possible Homo sapiens genes, matched automatically to the figure's text: MID1, FPR1, RCN1, CNA1, CPA1, CPA2

Caption: The calcineurin signaling pathway in C. albicans, C. neoformans, and A. fumigatus. Shown is a simplified schematic of how calcineurin regulates a myriad of responses in C. albicans, C. neoformans, and A. fumigatus. In C. albicans, the activation of the Cch1-Mid1 channel leads to the accumulation of intracellular Ca2+, which is bound by calmodulin (encoded by CAM1), leading to the activation of calcineurin. The molecular chaperone Hsp90 physically interacts with the catalytic subunit of calcineurin, Cna1, keeping it poised for activation. Once activated, calcineurin dephosphorylates the transcription factor Crz1 as well as other unknown effectors to regulate a myriad of cellular responses. In C. neoformans and A. fumigatus, homologues of this signaling pathway are depicted in identical colors. Components that have been identified only based on sequence homology are dimmed. Drugs and signaling molecules are depicted as stars, whereas proteins are depicted as circles. The cellular responses mediated by calcineurin are listed below the pathway. (Adapted from reference with permission of Macmillan Publishers Ltd.)
Paper: Regulatory Circuitry Governing Fungal Development, Drug Resistance, and Disease. Rebecca S. Shapiro, et al. Microbiol Mol Biol Rev. 2011 Jun;75(2):213-267. PMC3122626, F9
Pathway figure: The calcineurin signaling pathway in C
